Reaction: H2O + 1-Stearoyl-2-arachidonoyl-sn-glycerol <-> Stearate + 2-Arachidonoylglycerol (SABIO-RK)

Homo sapiens: Carboxylic ester hydrolases (EC 3.1.1), DAGLB (Q8NCG7). Source: Cloning of the first sn1-DAG lipases points to the spatial and temporal regulation of endocannabinoid signaling in the brain (PMID 14610053).
  H2O + 1-Stearoyl-2-arachidonoyl-sn-glycerol => Stearate + 2-Arachidonoylglycerol; cofactor Ca2+; rate law Michaelis-Menten; recombinant; pH 7, 37 °C; Km(1-Stearoyl-2-arachidonoyl-sn-glycerol) 7.41e-05 ± 4.9e-06 M, Vmax 5.75e-08 ± 2.667e-09 mol s^-1 g^-1, concentration(1-Stearoyl-2-arachidonoyl-sn-glycerol) 1e-05 to 0.0001 M
Homo sapiens: Carboxylic ester hydrolases (EC 3.1.1), DAGLA (Q9Y4D2). Source: Cloning of the first sn1-DAG lipases points to the spatial and temporal regulation of endocannabinoid signaling in the brain (PMID 14610053).
  1-Stearoyl-2-arachidonoyl-sn-glycerol + H2O => 2-Arachidonoylglycerol + Stearate; cofactor Ca2+; rate law Michaelis-Menten; recombinant; pH 7, 37 °C; Km(1-Stearoyl-2-arachidonoyl-sn-glycerol) 0.0001547 ± 1.91e-05 M, concentration(1-Stearoyl-2-arachidonoyl-sn-glycerol) 1e-05 to 0.0001 M, Vmax 5.55e-07 ± 7.5e-08 mol s^-1 g^-1